Regulon: MntR regulon
Species: Staphylococcus capitis SK14
Database: RegPrecise 3
Biological process: Manganese homeostasis
Effector: Manganese ion, (Mn2+)
Regulator family: DtxR
Regulator locus tag: STACA0001_0394
Regulog: MntR - Staphylococcaceae
Regulator type: Transcription factor
Regulation mode: repressor
Size: 4 genes in 2 operons
Method: comparative genomics reconstruction; positions are relative to the first gene's start codon

Regulated operons:
- mntH. Site: TTTTTAGGTTGACCTAACTT at -66 (score 6.1). Genes: mntH (STACA0001_2258): Mn2+/Fe2+ transporter, NRAMP family.
- mntA-mntB-mntC. Site: AAATTAGGTTAGCCTAAACT at -42 (score 6.1). Genes: mntA (STACA0001_0395): manganese ABC transport system ATPase component MntA; mntB (STACA0001_0396): manganese ABC transport system membrane protein MntB; mntC (STACA0001_0397): manganese ABC transport system substrate-binding protein MntC.
